Regulon: CzrA regulon
Organism: Staphylococcus capitis SK14
Source: RegPrecise 3
Regulator type: Transcription factor
Regulation mode: repressor
Size: 2 genes in 1 operons
Method: comparative genomics reconstruction; positions are relative to the first gene's start codon
Biological process: Zinc resistance
Effector: Zinc ion, (Zn2+)
Regulator family: ArsR
Regulator locus tag: STACA0001_0851
Regulog: CzrA - Staphylococcaceae

Regulated operons:
- czrA-czrB. Site: AATATATGAACAAATATTCATATAAA at -39 (score 7.6). Genes: czrA (STACA0001_0851): zinc resistance repressor; czrB (STACA0001_0852): zinc resistance efflux pump.
